Organism: Homo sapiens

Complexes listed under this subunit:
- [this subunit] x6 [PDB; PDB:3ezz]

Subunit: DUSP4